Regulated entity: NFIL3
Type: protein
Organism: Homo sapiens
Identifier: Q16649
Protein name: Nuclear factor interleukin-3-regulated protein

Curated causal relations that act on it:
- IL3 (Interleukin-3) up-regulates NFIL3 (indirect).
  Evidence (PMID 10082541; Mus musculus): We previously reported that NFIL3 is an IL-3-responsive gene in Baf-3 cells
- KRAS (GTPase KRas) up-regulates NFIL3 (indirect).
  Evidence (PMID 10082541; Mus musculus, pro-B-lymphocyte): A constitutively active Ras protein [Ras(G12V)] regulates the stable expression of the NFIL3 transcription factor through both the Raf-MAPK and PI3-K pathways.
- NFIL3 (Nuclear factor interleukin-3-regulated protein) up-regulates the activity of NFIL3 by binding.
  Evidence (PMID 12805554; in vitro): E4BP4, ATF-6, OASIS, and XBP-1 all formed strong homodimeric associations on the array Transcription factor dimerization can increase the selectivity of protein-DNA interactions and generate a large amount of DNA binding diversity from a relatively small number of proteins
- NR3C1 (Glucocorticoid receptor) increases the expression of NFIL3 by transcriptional regulation.
  Evidence (PMID 19805059; Homo sapiens): GR directly regulates transcription of circadian clock components in mouse and human primary MSCs. Per2, E4bp4, Per1, and Timeless rapidly respond to glucocorticoid stimulation. Primary glucocorticoid receptor (GR) target genes are those at which GR occupies a nearby genomic glucocorticoid response element (GRE) and regulates target gene transcription
- PTEN (Phosphatidylinositol 3,4,5-trisphosphate 3-phosphatase and dual-specificity protein phosphatase PTEN) increases the expression of NFIL3 by transcriptional regulation (indirect).
  Evidence (PMID 11494141; Homo sapiens): Defects in PTEN, a tumor suppressor, have been found in cancers arising in a variety of human tissues. To elucidate the tumor-suppressive function of this gene, we have been analysing expression profiles of cancer cells after introduction of exogenous PTEN. Those experiments identified 99 candidate genes that were transcriptionally transactivated. Among them, we report here the further analyses of eight genes, EGR2/Krox-20, BPOZ, APS, HCLS1/HS1, DUSP1/MKP1, NDRG1/Drg1/RTP, NFIL3/E4BP4, and a novel gene (PINK1, PTEN-induced putative kinase).